Reaction: D-glucuronate + G00711 = G00526 + H2O
Not balanced or not checked.

The same reaction in each source database:
- KEGG: G00526 + H2O <=> G00711 + D-Glucuronate

Names: beta-D-glucuronoside glucuronosohydrolase; beta-glucuronidase
EC numbers: 3.2.1.31 (beta-glucuronidase)
Source identifiers: KEGG R10830
MetaNetX MNXR114145
